Text mining of the figure suggests these Homo sapiens genes: TSC2, TSC1, RHEB, MLST8, DEPTOR

Caption: Proposed model for regulation of S6 phosphorylation (P) by the cAMP/PKA pathway. PKA, after activation by cAMP, regulates P of S6 via two different routes. One, involving the mTORC1/P70/S6 pathway, is inhibited by sirolimus, and the other, bypassing mTOR, involves P of S6 by PKA. R, regulatory subunit.
Paper: Effect of beta-agonists on LAM progression and treatment. Kang Le, et al. Proc Natl Acad Sci U S A. 2018 Jan 30;115(5):E944-E953. PMC5798385, F7
Pathway figure: Proposed model for regulation of S6 phosphorylation (P) by the cAMP/PKA pathway
